Auxin signal transduction pathways
Up in the air: Untethered Factors of Auxin Response. Samantha K. Powers, et al. F1000Res. 2016;5:F1000 Faculty Rev-133. PMC4755415, F1

( A) Model of the TRANSPORT INHIBITOR RESPONSE1/AUXIN SIGNALING F-BOX (TIR1/AFB) signaling pathway. Auxin promotes the formation of the TIR1/AFB Auxin/INDOLE-3-ACETIC ACID INDUCIBLE (Aux/IAA) co-receptor to promote the ubiquitylation and subsequent degradation of the Aux/IAA repressor. Aux/IAA degradation relieves repression of AUXIN RESPONSE FACTOR (ARF) transcription factors, allowing for auxin-responsive gene expression. One of the transcript families upregulated by auxin is the SAUR family. The small SMALL AUXIN UP RNA (SAUR) proteins encoded by these transcripts have been suggested to play roles in multiple processes, one of which is interaction with and inhibition of members of the PP2C.D family of phosphatases, which act to regulate H +-ATPase activity. Further, INDOLE-3-BUTYRIC ACID RESPONSE5 (IBR5) and MITOGEN-ACTIVATED PROTEIN KINASE12 (MPK12) have been implicated in regulating auxin-responsive gene transcription; this regulation is not through destabilization of the Aux/IAA repressors, suggesting a yet-to-be discovered mechanism of regulating auxin-responsive gene expression. For in-depth reviews of the TIR/AFB signaling pathway, please refer to , . For an in-depth review of SAUR proteins, please refer to .( B) Model of the S-PHASE KINASE ASSOCIATED PROTEIN 2A (SKP2A) signaling pathway. E2FC/DPB repress expression of cell cycle genes. The F-box protein SKP2A binds auxin and promotes degradation of E2FC/DPB in an auxin-dependent manner. Degradation of E2FC/DPB relieves repression of cell cycle genes and allows for binding by activating E2F+/DP+ complexes. For an in-depth review of the SKP2A signaling pathway, please refer to .( C) Model of the putative AUXIN BINDING PROTEIN1 (ABP1) signaling pathway. Apoplastic auxin is bound by ABP1, which allows for interaction with the TRANSMEMBRANE KINASE RECEPTOR (TMK) family of leucine-rich repeat receptor-like kinases. ABP1 binding of auxin regulates RHO-LIKE GTPASE 2 (ROP2) and ROP6 activation and binding to ROP interactive CRIB motif-containing proteins (RICs) proteins to positively regulate microtubule polymerization and F-actin polymerization and also alter PINFORMED1 protein localization to alter auxin efflux. For an in-depth review of the ROP/RIC system, please refer to .

Automatic matches of the figure's words to Homo sapiens gene names (unchecked): RAC3, RIC1, PIN1, PSMA1, PSMA2, PSMA3, PSMA4, PSMA5, PSMA6, PSMA7, PSMA8, PSMB1, PSMB10, PSMB2, PSMB3, PSMB4, PSMB5, PSMB6, PSMB7, PSMB8, PSMB9, PSMC1, PSMC2, PSMC3, PSMC4, PSMC5, PSMC6, PSMD1, PSMD10, PSMD11, PSMD12, PSMD13, PSMD14, PSMD2, PSMD3, PSMD4, PSMD5, PSMD6, PSMD7, PSMD8, PSMD9, PSME1, PSME2, PSME3, PSMF1, SEM1, USP5, CDKN2A, PPM1D, ILKAP, AOC1, DBNL, SNAP25, ACTA1, ACTA2, ACTB, ACTC1, ACTG1, ACTG2, PDZD2
